RIOK1 and RIOK2 in EGFR- and PI3K-mediated tumorigenesis
Organism: Homo sapiens. WikiPathways WP3873.
Classified as: glioblastoma; cancer; altered stress response pathway; altered phosphatidylinositol 3-kinase-Akt signaling pathway; cancer pathway

This pathway is based on figure 7 from Read et al. When over-expressed the RIOK1 and RIOK2 proteins signal downstream of Akt to induce tumorigensis. RIOK2 also regulates signaling upstream of AKT through stimulation of the mTORC2 complex (indicated by red interactions). In the absence of RIOK1 and RIOK2 (indicated by blue interactions) the p53-dependent ribosomal stress checkpoint via RPL1 is induced.

Steps of the pathway (the order is not curated; it follows the arrows of the diagram):
1. PIK3CA -> AKT1 (inhibited by PTEN)
2. EGFR -> (AKT1, AKT2, AKT3)
3. (AKT1, AKT2, AKT3) -> RIOK1:RIOK2 complex
4. (AKT1, AKT2, AKT3) -| FOXO3
5. RIOK1:RIOK2 complex -> MTOR:RICTOR:MLST8:MAPKAP1 complex
6. RIOK1:RIOK2 complex -> RPL11
7. RIOK1:RIOK2 complex -> Tumorigenesis
8. MTOR:RICTOR:MLST8:MAPKAP1 complex -> AKT1
9. RPL11 -> TP53
10. TP53 -> [Apoptosis]
11. FOXO3 -| Chemosensitivity ([Cell Cycle Arrest], [Apoptosis])

Gene products (15): PTEN, RIOK1, PIK3CA, AKT1, RPL11, FOXO3, RIOK2, EGFR, MTOR, TP53, AKT2, AKT3, RICTOR, MLST8, MAPKAP1

Linked pathways: Cell Cycle Arrest; Apoptosis
Diagram labels: L11 Ribosomal Stress Response
Notes on components:
- AKT1: AKT Not Specified
- AKT2: AKT Not Specified
- AKT3: AKT Not Specified
References:
- Read RD et al. (2013) A kinome-wide RNAi screen in Drosophila Glia reveals that the RIO kinases mediate cell proliferation and survival through TORC2-Akt signaling in glioblastoma. PLoS Genet. PMID 23459592